Participants:
- 3-methylbutanoyl-CoA [isovaleryl-CoA(4−)]: CHEBI:57345; formula C26H40N7O17P3S, charge -4; SMILES CC(C)CC(=O)SCCNC(=O)CCNC(=O)[C@H](O)C(C)(C)COP(=O)([O-])OP(=O)([O-])OC[C@H]1O[C@@H](n2cnc3c(N)ncnc32)[C@H](O)[C@@H]1OP(=O)([O-])[O-]
- glycine [glycine zwitterion]: CHEBI:57305; formula C2H5NO2, charge 0; SMILES [NH3+]CC(=O)[O-]
- N-(3-methylbutanoyl)glycine [N-isovalerylglycinate]: CHEBI:133611; formula C7H12NO3, charge -1
- CoA [coenzyme A(4−)]: CHEBI:57287; formula C21H32N7O16P3S, charge -4; SMILES CC(C)(COP(=O)([O-])OP(=O)([O-])OC[C@H]1O[C@@H](n2cnc3c(N)ncnc32)[C@H](O)[C@@H]1OP(=O)([O-])[O-])[C@@H](O)C(=O)NCCC(=O)NCCS
- H(+) [hydron]: CHEBI:15378; formula H, charge 1; SMILES [H+]
Status: approved, chemically balanced.

Literature: PMID:7802672

These participants make up RHEA:89275: 3-methylbutanoyl-CoA + glycine = N-(3-methylbutanoyl)glycine + CoA + H(+)
Specific form of: an acyl-CoA + glycine = an N-acylglycine + CoA + H(+) (RHEA:19869)
